Organism: Homo sapiens

Complexes listed under this subunit:
[this subunit], MDM2 [PDB; PDB:4xxb]
RPL5, [this subunit], MDM2 [PDB; PDB:8bgu]
Mdm2-P53 complex: TP53, [this subunit], MDM2, CDKN2A [Compleat; PMID 15989966]
HT_SC_Cluster2: MRPL33, MRPL3, UGT1A6, UGT2B10, ATP5MC3, [this subunit], EEF1A1, MRPS25, MRPL28, MRPL49, MRPL23, MRPL41, MRPL43, MRPL38, MRPL53, MRPL13, MRPL4, MRPL1, MRPL46, MRPL44, MRPL47, MRPL40, MRPL17, MRPL22, MRPL16, MRPL15, MRPL36, MRPL27, MRPL11 [Compleat]
mitochondrial ribosomal large subunit: MRPL33, MRPL3, ATP5MC3, MRPL12, RPL23, [this subunit], RPL8, EEF1A1, MRPS25, MRPL28, MRPL49, MRPL23, MRPL2, MRPL54, MRPL21, MRPL10, MRPL41, MRPL43, MRPL38, MRPL53, MRPL34, MRPL32, MRPL13, MRPL4, MRPL1, MRPL46, MRPL44, MRPL47, MRPL40, MRPL17, MRPL22, MRPL16, MRPL15, MRPL36, MRPL27, MRPL11 [Compleat; PMID 12392552]

Subunit: RPL11